Purine biosynthesis
Metabolic Interdependence of Obligate Intracellular Bacteria and Their Insect Hosts . Evelyn Zientz, et al. Microbiol Mol Biol Rev. 2004 Dec;68(4):745-770. PMC539007, F9

Purine biosynthesis. In Wigglesworthia, with the exception of the phosphoribosylglycinamide formyltransferase PurN, the complete purine biosynthetic pathway is present. In Buchnera and “Candidatus Blochmannia,” the first steps, leading from PRPP to AICAR, have been lost entirely. However, AICAR is also an intermediate of histidine biosynthesis in these two organisms, allowing purine biosynthesis by the combination of histidine and purine biosynthesis pathways. The conversion of purine intermediates “downstream” of the intermediates AMP, IMP, and XMP is not entirely clear from the data derived from the genome sequence, since some dedicated enzymes apparently are missing. However, as described in the text, the respective reactions are likely to be carried out by related enzymes, possibly as a result of an expansion of the substrate specificity of these enzymes. The light grey arrows highlight missing steps in purine biosynthesis, which are replaced by parts of the ehistidine biosynthesis pathuray in Blochmannia and Buchnera, and the dark grey arrows show the parts of the purine biosynthesis pathway which very probably can be carried out by the bacteria.
